cacna2d4b (ZFIN:ZDB-GENE-100422-18)
GO-CAM causal activity model. Organism: Danio rerio.

Annotated activities:
- cacna2d4b acts causally upstream of or within retinal cone cell development [genetic interaction: PMID 31834350]